Reaction: L-tryptophan,nitric oxide, reduced ferredoxin:oxygen oxidoreductase (4-nitro-L-tryptophan-forming)
KEGG reaction R13417

[Equation]
L-Tryptophan + Nitric oxide + Oxygen + Reduced ferredoxin + H+ <=> 4-Nitro-L-tryptophan + H2O + Oxidized ferredoxin

[Compounds]
* H2O (C00001, H2O)
* Oxygen (C00007, O2)
* L-Tryptophan (C00078, C11H12N2O2)
* H+ (C00080, H)
* Reduced ferredoxin (C00138)
* Oxidized ferredoxin (C00139)
* Nitric oxide (C00533, NO)
* 4-Nitro-L-tryptophan (C22980, C11H11N3O4)

[Enzymes]
* L-tryptophan 4-nitrase (EC 1.14.15.41)
